Drug group: Dexrazoxane
KEGG drug group DG01162

[Members]
* D03730  Dexrazoxane (JAN/USAN/INN)  <JP/US>
* D07807  Dexrazoxane hydrochloride  <US>

[Comment]
* ATC code: V03AF02
